(2E,4E)-tetradeca-2,4-dienoyl-CoA (cpd35495) in ModelSEED biochemistry

formula C35H54N7O17P3S, charge -4, mass 969.83; SMILES CCCCCCCCC/C=C/C=C/C(=O)SCCNC(=O)CCNC(=O)[C@H](O)C(C)(C)COP(=O)([O-])OP(=O)([O-])OC[C@H]1O[C@@H](n2cnc3c(N)ncnc32)[C@H](O)[C@@H]1OP(=O)([O-])[O-]; InChIKey ULOGSHZMDLRQRY-INBGBNCRSA-J

Synonyms: (2E,4E)-tetradecadienoyl-CoA; (2E,4E)-tetradecadienoyl-coenzyme A(4-); 2-trans,4-trans-tetradecadienoyl-CoA; trans,trans-2,4-tetradecadienoyl-CoA(4-); trans,trans-2,4-tetradecadienoyl-coenzyme A(4-)

MetaCyc CPD-15566; ChEBI 87712

Formed in:
- 3,5-tetradecadienoyl-CoA <=> (2E,4E)-tetradeca-2,4-dienoyl-CoA (rxn45969, EC 5.3.3.21)
Consumed in:
- NADPH + H+ + (2E,4E)-tetradeca-2,4-dienoyl-CoA => NADP + (3E)-tetradec-3-enoyl-CoA (rxn48154)